MNXR185318: reaction in the MetaNetX namespace

Reaction: tetrahydrogeranylgeranyl bacteriochlorophyllide b + H(+) + NADPH = NADP(+) + (7R,8Z)-bacteriochlorophyll b
Mass and charge balanced.
Compounds:
- tetrahydrogeranylgeranyl bacteriochlorophyllide b (MNXM1100470; seedM:cpd32094), C55H70MgN4O6, charge 0, SMILES C/C=C1/C2=CC3=C(C)C4=C5C(=C6[C@@H](CCC(=O)OC/C=C(\C)CCC[C@H](C)CCC[C@H](C)CCC=C(C)C)[C@H](C)C7=CC8=C(C)C(C(C)=O)=C9C=C([C@@H]1C)N2[Mg](N89)(N35)N76)[C@@H](C(=O)OC)C4=O
- H(+) (MNXM1; mnx:PROTON), H, charge 1, SMILES [H+]
- NADPH (MNXM738702; chebi:57783), C21H26N7O17P3, charge -4, SMILES NC(=O)C1=CN([C@@H]2O[C@H](COP(=O)([O-])OP(=O)([O-])OC[C@H]3O[C@@H](N4C=NC5=C4N=CN=C5N)[C@H](OP(=O)([O-])[O-])[C@@H]3O)[C@@H](O)[C@H]2O)C=CC1
- NADP(+) (MNXM5; chebi:58349), C21H25N7O17P3, charge -3, SMILES NC(=O)C1=CC=C[N+]([C@@H]2O[C@H](COP(=O)([O-])OP(=O)([O-])OC[C@H]3O[C@@H](N4C=NC5=C4N=CN=C5N)[C@H](OP(=O)([O-])[O-])[C@@H]3O)[C@@H](O)[C@H]2O)=C1
- (7R,8Z)-bacteriochlorophyll b (MNXM731679; chebi:30034), C55H72MgN4O6, charge 0, SMILES C/C=C1\C2=N/C(=C\C3=C(C(C)=O)C(C)=C4/C=C5\N=C(C6=C7C(=C(C)/C(=C/2)N7[Mg]N43)C(=O)[C@@H]6C(=O)OC)[C@@H](CCC(=O)OC/C=C(\C)CCC[C@H](C)CCC[C@H](C)CCCC(C)C)[C@@H]5C)[C@@H]1C

The same reaction in each source database:
- ModelSEED rxn43703: NADP + Bacterio-chlorophyll b = NADPH + 3 H+ + tetrahydrogeranylgeranyl bacteriochlorophyllide b
